L-leucine biosynthesis in Cycas revoluta (Sago palm)

Class: Amino-acid biosynthesis

Sub-pathway: L-leucine from 3-methyl-2-oxobutanoate
Step 1 of 4: 2-isopropylmalate synthase, UniProt P85362, EC 2.3.3.13
  3-methyl-2-oxobutanoate + acetyl-CoA + H2O = (2S)-2-isopropylmalate + CoA + H(+) [RHEA:21524]
  Location: Secreted, cell wall
  Function: Catalyzes the condensation of the acetyl group of acetyl-CoA with 3-methyl-2-oxobutanoate (2-oxoisovalerate) to form 3-carboxy-3-hydroxy-4-methylpentanoate (2-isopropylmalate).
